# Zeta-carotene desaturase (ZDS, UniProt Q202I0)

Organism: not recorded

## Function
Catalyzes the conversion of zeta-carotene to lycopene via the intermediary of neurosporene. It carries out two consecutive desaturations (introduction of double bonds) at positions C-7 and C-7'.

## Reactions catalysed
7,7',8,8'-Tetrahydrolycopene + Oxygen => Neurosporene + 2 Water
Neurosporene + Oxygen => Lycopene + 2 Water